Reaction: O2 + 2-Deoxy-D-glucose <-> H2O2 + 2-Deoxy-D-glucono-1,5-lactone (SABIO-RK)

Penicillium amagasakiense: glucose oxidase (EC 1.1.3.4).
  - O2 + 2-Deoxy-D-glucose => 2-Deoxy-D-glucono-1,5-lactone + H2O2; rate law Michaelis-Menten; recombinant; pH 6, 25 °C; kcat/Km(2-Deoxy-D-glucose) 1e+04 M^-1 s^-1, Km(2-Deoxy-D-glucose) 0.0083 ± 0.0007 M, kcat 83 s^-1, Vmax 0.0006333 ± 1.667e-05 mol s^-1 g^-1